Reaction: PMF (MNXM01) [side 1] + fumarate (MNXM737340) [side 1] = PMF (MNXM01) [side 2] + fumarate (MNXM737340) [side 2]
Mass and charge balanced. Transport between compartments.
Compounds:
- PMF (MNXM01; mnx:PMF), H, charge 1, SMILES [H+]
- fumarate (MNXM737340; chebi:29806), C4H2O4, charge -2, SMILES O=C([O-])/C=C/C(=O)[O-]

The same reaction in each source database:
- BiGG: Fumarate [cytosol] + H+ [cytosol] = Fumarate [extracellular] + H+ [extracellular]
- BiGG: Fumarate [cytosol] + H+ [cytosol] = Fumarate [periplasm] + H+ [periplasm]
- ModelSEED: H+ [outside] + Fumarate [outside] = H+ [inside] + Fumarate [inside]
- VMH: h [extracellular] + Fumarate [extracellular] => h [cytosol] + Fumarate [cytosol]
- VMH: h [periplasm] + Fumarate [periplasm] => h [cytosol] + Fumarate [cytosol]

Names: Fumarate reversible transport via symport; Fumarate transport via diffusion (periplasm to cytosol); Transport of dicarboxylates, extracellular; Transport of dicarboxylates; U207; fumarate reversible transport via symport; fumarate transport in/out via proton symport
EC numbers: 2.A.56.-.-
Source identifiers: BiGG FUMt2r, BiGG FUMtpp, ModelSEED rxn05561, VMH FUMt2r, VMH FUMt2rpp
MetaNetX MNXR99713
